aspartate kinase / homoserine dehydrogenase

Organism: Escherichia coli K-12

Subunits
Bifunctional aspartokinase/homoserine dehydrogenase 2 (metL, UniProt P00562), 2 copies, EC 2.7.2.4; 1.1.1.3. Involved in cellular amino acid biosynthetic process. L-homoserine + NAD(P)(+) = L-aspartate 4- semialdehyde + NAD(P)H.
Bifunctional aspartokinase/homoserine dehydrogenase 1 (thrA, UniProt P00561), 4 copies, EC 2.7.2.4; 1.1.1.3. Involved in amino acid binding. L-homoserine + NAD(P)(+) = L-aspartate 4- semialdehyde + NAD(P)H.

Reactions catalysed
L-Aspartate-semialdehyde + Hydrogen Ion + NADPH => NADP + L-Homoserine

Reactions it takes part in
Bifunctional aspartokinase/homoserine dehydrogenase 2 => aspartate kinase / homoserine dehydrogenase